pregnenolone sulfate(out) = pregnenolone sulfate(in)
Rhea reaction RHEA:73023

Left side:
- pregnenolone sulfate [pregnenolone sulfate(1−)] (outside): CHEBI:133000; formula C21H31O5S, charge -1; SMILES CC(=O)[C@H]1CC[C@H]2[C@@H]3CC=C4C[C@@H](OS(=O)(=O)[O-])CC[C@]4(C)[C@H]3CC[C@]12C
Right side:
- pregnenolone sulfate [pregnenolone sulfate(1−)] (inside): CHEBI:133000; formula C21H31O5S, charge -1; SMILES CC(=O)[C@H]1CC[C@H]2[C@@H]3CC=C4C[C@@H](OS(=O)(=O)[O-])CC[C@]4(C)[C@H]3CC[C@]12C
Reaction SMILES (left to right): [H][C@@]12C/C=C3/C[C@@H](OS(=O)(=O)[O-])CC[C@]3(C)[C@@]1([H])CC[C@]1(C)[C@@H](C(C)=O)CC[C@@]21[H]>>[H][C@@]12C/C=C3/C[C@@H](OS(=O)(=O)[O-])CC[C@]3(C)[C@@]1([H])CC[C@]1(C)[C@@H](C(C)=O)CC[C@@]21[H]
Status: approved, transport across a membrane, chemically balanced.

Enzymes curated in Swiss-Prot (2 proteins, 2 organisms):
- Homo sapiens (Human): SLCO2B1, Solute carrier organic anion transporter family member 2B1 (O94956; curator inference; PMID:16908597, PMID:34628357)
- Mus musculus (Mouse): Slco2b1, Solute carrier organic anion transporter family member 2B1 (Q8BXB6; by similarity)

Literature: PMID:16908597
